PDSS2 (Homo sapiens): relations recorded in Comparative Toxicogenomics Database
Pathway Commons computed the links between genes from records about chemicals. Many just mean that two genes share a chemical or a treatment in the cited papers.

PDSS2 has its expression controlled by NOG [PMID 27188386].
PDSS2 has its state changed by AQP7 [PMID 11972053, 32406909]; AQP9 [PMID 11972053, 19341753, 32406909]; AS3MT [PMID 28537708, 32406909]; CTSL [PMID 23968587, 32406909]; GSTO1 [PMID 16930657, 32406909]; PNP [PMID 12928150, 19248796, 32406909]; SLCO1B1 [PMID 16479312, 32406909].
PDSS2 is affected by CGP 52608 [PMID 28238834]; Resveratrol [PMID 23557933]; Selenium [PMID 19244175]; aflatoxin B1 [PMID 20106945, 22100608, 27153756]; arachidonic acid [PMID 16704987]; aristolochic acid A [PMID 33212167]; arsenite(3-) [PMID 32406909]; atrazine [PMID 22378314]; benzo[a]pyrene [PMID 20064835, 20106945, 21632981, 21715664, 22316170, 26238291 and 2 more]; bisphenol A [PMID 31601247]; carbonyl cyanide p-trifluoromethoxyphenylhydrazone [PMID 21308897]; cisplatin [PMID 19561079]; copper(II) sulfate [PMID 19549813]; cyclosporin A [PMID 25562108]; deoxynivalenol [PMID 31863870, 35307453]; dorsomorphin [PMID 27188386]; doxorubicin [PMID 29803840]; formaldehyde [PMID 23649840]; fulvestrant [PMID 31601247]; hydrogen peroxide [PMID 18951874, 20044591, 21308897]; methylmercury chloride [PMID 28001369]; nickel atom [PMID 24768652, 25583101]; paracetamol [PMID 26497421]; phenobarbital [PMID 19159669]; quercetin [PMID 21632981].
PDSS2 is affected by theophylline [PMID 18951874]; thimerosal [PMID 27188386]; triacsin C [PMID 16704987]; trichostatin A [PMID 24935251]; valproic acid [PMID 23179753, 24383497, 25979313, 26272509, 27188386].
PDSS2 is in a complex with G3BP1; RORA.